Pathway figure: Model of d-xylose and l-arabinose transport and metabolism in S
Paper: Sulfolobus acidocaldarius Transports Pentoses via a Carbohydrate Uptake Transporter 2 (CUT2)-Type ABC Transporter and Metabolizes Them through the Aldolase-Independent Weimberg Pathway. Michaela Wagner, et al. Appl Environ Microbiol. 2018 Feb 1;84(3):e01273-17. PMC5772230, FIG 9
Automatic matches of the figure's words to Homo sapiens gene names (unchecked): ARAF, H6PD, WDTC1, ADCY10

Caption: Model of d-xylose and l-arabinose transport and metabolism in S. acidocaldarius MW001. The ABC transporter consists of the SBD Saci_2122 XylF (purple), the TMD Saci_2121 XylH (orange), and the NBD Saci_2120 XylG (green) and transports d-xylose and l-arabinose into the cell. An additional unknown transporter can import pentoses in the presence of peptides. Within the cells, these pentose sugars were shown to be degraded via the aldolase-independent Weimberg pathway to α-ketoglutarate, which enters the citric acid cycle. Conversely, the aldolase-dependent Dahms pathway converting the pentoses to pyruvate and glycolaldehyde (entering the citric acid cycle via glyoxylate) is not utilized under the chosen growth conditions. Enzymes transcriptionally upregulated on d-xylose are in blue, and stars mark promiscuous enzymes, which function simultaneously in hexose and pentose metabolism. Abbreviations: GDH-1, glucose dehydrogenase (isoenzyme 1); d-XAD/l-AraD, xylonate/arabinoate dehydratase; d-KDXD/l-KDAD, 2-keto-3-deoxy-xylonate/arabinoate dehydratase; α-KGSADH, α-ketoglutarate semialdehyde dehydrogenase.
